SHC3 (SHC (Src homology 2 domain containing) transforming protein 3)
Signalling relations curated in SPIKE. Organism: Homo sapiens.

Member of: SHC1/3 (family)
Interacts with: ERBB3 [PMID 16273093]; ATP6V0A4 [PMID 11877420]; EGFR [PMID 16273093]; ERBB2 [PMID 16273093]